xylindein biosynthetic gene cluster (FunBGCs FBGC00779)

Organism: Chlorociboria aeruginascens CBS 122017

Genes, in cluster order
- XLNfas1 (g432.t1; WYD56679.1; 2085 aa, -): fatty acid synthase subunit beta XLNfas1
- XLNfas2 (g431.t1; WYD56678.1; 1827 aa, +): fatty acid synthase subunit alpha XLNfas2
- XLNtf1 (g430.t1; WYD56677.1; 705 aa, +): transcription factor XLNtf1
- XLNtf2 (g429.t1; WYD56676.1; 466 aa, -): transcription factor XLNtf2
- g428 (g428.t1; WYD56675.1; 438 aa, +): methyltransferase G428
- XLNtf3 (g427.t1; WYD56674.1; 528 aa, -): transcription factor XLNtf3
- XLNcnh (g426.t1; WYD56673.1; 178 aa, +): carbonic anhydrase XLNcnh
- XLNlac (g425.t1; WYD56672.1; 642 aa, -): laccase XLNlac
- XLNsdh (g424.t1; WYD56671.1; 294 aa, +): short-chain dehydrogenase/reductase XLNsdh
- XLNpks (g423.t1; WYD56670.1; 2249 aa, +): polyketide synthase XLNpks

References: PMID 39847046